Target: CGN
Organism: Homo sapiens
Identifier: Q9P2M7
Protein name: Cingulin

Regulation collected from pathway and interaction resources:
ATR (Serine/threonine-protein kinase ATR) acts on CGN [SPIKE; PMID 18077418]
Signalling regulators without a cited paper, each acts on CGN: PRKAA1 [PhosphoSite]
AR (Androgen receptor) regulates transcription of CGN [HTRIdb; PMID 20610535]
TRIM28 (Transcription intermediary factor 1-beta) regulates transcription of CGN [PAZAR; PMID 17542650]
hsa-miR-125b targets the mRNA of CGN [miRTarBase; PMID 28082316]
Phosphorylation at Ser137 by PRKAA1 [PhosphoSite]
Binding partners, no direction known: TJP1 [HINT, HPRD, KEGG, SPIKE, Wang; PMID 11042084, 12023291, 33961781, 10613913, 17145710]; TJP2 [HPRD, Wang; PMID 10613913, 11042084, 12023291]; YWHAB [HINT, IntAct, SPIKE; PMID 17353931, 33961781, 17145710]; YWHAG [HINT, HPRD, IntAct, SPIKE; PMID 15324660, 17353931, 33961781, 36931259, 17145710]; YWHAZ [HINT, IntAct, SPIKE; PMID 15161933, 33961781, 35271311]

Intercellular roles and location: intracellular, ligand, secreted, tight junction
NetPath pathways: T Cell Receptor (TCR)